EC 2.4.1.M35 (BRENDA)
MetaCyc pathways: 2,2'-bis-(4-hydroxy-3-methybut-2-enyl)-beta,beta-carotene monoglucoside biosynthesis; decaprenoxanthin diglucoside biosynthesis; sarcinaxanthin diglucoside biosynthesis